A compound

## Properties
Formula: C12H15N3O4S
Exact mass: 297.0783
Mol weight: 297.33

The compound described above: Albendazole sulfone
KEGG compound C16626

## Cross-references
CAS: 75184-71-3
PubChem: 51090952
NIKKAJI: J69.194A
